Reaction: H2O2 + Pyridine <-> H2O + Pyridine N-oxide (SABIO-RK)
MetaNetX Reaction: MNXR126270
Rhea Reaction: 25873

Agrocybe aegerita: Peroxidase (EC 1.11.1).
  - Pyridine + H2O2 => Pyridine N-oxide + H2O; rate law Michaelis-Menten; pH 7; kcat 0.21 s^-1, concentration(Pyridine) 0 to 0.001 M, kcat/Km(Pyridine) 3040 M^-1 s^-1, concentration(unknown compound) 2.9e-07 M, concentration(H2O2) 0.001 M, Km(Pyridine) 6.9e-05 M